Schematic diagram of the lipid-independent PA biosynthetic pathway in rice seeds
Manipulating the Phytic Acid Content of Rice Grain Toward Improving Micronutrient Bioavailability. Ishara Perera, et al. Rice (N Y). 2018;11:4. PMC5764899, F2

Schematic diagram of the lipid-independent PA biosynthetic pathway in rice seeds. Genes involved in the steps of PA biosynthesis are illustrated

Possible Homo sapiens genes, matched automatically to the figure's text: ISYNA1
